Major crosstalks between the PI3K and the MAPK cascades
PI3K-AKT-mTOR-Signaling and beyond: the Complex Network in Gastroenteropancreatic Neuroendocrine Neoplasms. Franziska Briest, et al. Theranostics. 2014;4(4):336-365. PMC3936289, F4

Major crosstalks between the PI3K and the MAPK cascades. The PI3K and the MAPK pathway are highly interconnected and can be activated by the same RTKs, dependent on the triggering ligand. Direct Ras-GTP interaction with PI3 Kinases can trigger Ras-activated PI3K signaling -. The KSR scaffold is also a potent regulator of key PI3K signaling mediators. Several cross-activations and -inhibitions have been assessed to date. For instance, Akt can inhibit Ras function , , - and Rsk can interfere with TSC2 -. Furthermore, both pathways converge on the same downstream targets, such as the FOXO proteins, GSK3, Myc or p70S6K -, and thus promote cancer associated-phenotypes.

Possible Homo sapiens genes, matched automatically to the figure's text: IRS1, GRB2, PDK1, TSC2, MTOR, RICTOR, EIF4E, MYC
